acyl-CoA 11-(Z)-desaturase
Rhea reaction RHEA:25852

Enzyme classification: EC 1.14.19.5, acyl-CoA 11-(Z)-desaturase
Equation: an 11,12-saturated fatty acyl-CoA + 2 Fe(II)-[cytochrome b5] + O2 + 2 H(+) = an (11Z)-Delta(11)-fatty acyl-CoA + 2 Fe(III)-[cytochrome b5] + 2 H2O
Left side:
- an 11,12-saturated fatty acyl-CoA [11,12-saturated fatty acyl-CoA(4−)]: CHEBI:84948; formula C33H53N7O17P3SR, charge -4; SMILES *CCCCCCCCCCCC(=O)SCCNC(=O)CCNC(=O)[C@H](O)C(C)(C)COP(=O)([O-])OP(=O)([O-])OC[C@H]1O[C@@H](n2cnc3c(N)ncnc32)[C@H](O)[C@@H]1OP(=O)([O-])[O-]
- O2 [dioxygen]: CHEBI:15379; formula O2, charge 0; SMILES O=O
- 2 x Fe(II)-[cytochrome b5]: GENERIC:10438; reactive part Fe(2+) (CHEBI:29033)
- 2 x H(+) [hydron]: CHEBI:15378; formula H, charge 1; SMILES [H+]
Right side:
- an (11Z)-Delta(11)-fatty acyl-CoA [(11Z)-Δ11-fatty acyl-CoA(4−)]: CHEBI:84947; formula C33H51N7O17P3SR, charge -4; SMILES */C=C\CCCCCCCCCC(=O)SCCNC(=O)CCNC(=O)[C@H](O)C(C)(C)COP(=O)([O-])OP(=O)([O-])OC[C@H]1O[C@@H](n2cnc3c(N)ncnc32)[C@H](O)[C@@H]1OP(=O)([O-])[O-]
- 2 x Fe(III)-[cytochrome b5]: GENERIC:10439; reactive part Fe(3+) (CHEBI:29034)
- 2 x H2O [water]: CHEBI:15377; formula H2O, charge 0; SMILES O
Reaction SMILES (left to right): *CCCCCCCCCCCC(=O)SCCNC(=O)CCNC(=O)[C@H](O)C(C)(C)COP(=O)([O-])OP(=O)([O-])OC[C@H]1O[C@@H](N2C=NC3=C2N=CN=C3N)[C@H](O)[C@@H]1OP(=O)([O-])[O-].[Fe+2].[Fe+2].O=O.[H+].[H+]>>*/C=C\CCCCCCCCCC(=O)SCCNC(=O)CCNC(=O)[C@H](O)C(C)(C)COP(=O)([O-])OP(=O)([O-])OC[C@H]1O[C@@H](N2C=NC3=C2N=CN=C3N)[C@H](O)[C@@H]1OP(=O)([O-])[O-].[Fe+3].[Fe+3].[H]O[H].[H]O[H]
Status: approved, chemically balanced.
Gene Ontology function: GO:0017105 acyl-CoA 11-(Z)-desaturase activity
Cross-references: MetaCyc 1.14.19.5-RXN

Enzymes curated in Swiss-Prot (4 proteins, 4 organisms):
- Bombyx mori (Silk moth): desat1, (11Z)-hexadec-11-enoyl-CoA conjugase (Q75PL7; experimental; PMID:15173596)
- Choristoneura rosaceana (Oblique banded leafroller): Acyl-CoA Delta(11) desaturase (Q8ISS3; experimental; PMID:15455060)
- Spodoptera littoralis (Egyptian cotton leafworm): Acyl-CoA Delta(11) desaturase (Q6US81; experimental; PMID:15544945)
- Trichoplusia ni (Cabbage looper): D11DS, Acyl-CoA Delta(11) desaturase (O44390; experimental; PMID:9860961)

Literature: PMID:15544945, PMID:15063718, PMID:15173596, PMID:15455060, PMID:9860961
